EMI domain-containing protein 1
KEGG ortholog K24248
Symbol: EMID1

Functional classification
* KEGG Orthology (KO) > Brite Hierarchies > Protein families: signaling and cellular processes > Domain-containing proteins not elsewhere classified
* Domain-containing proteins not elsewhere classified > C1q domain-containing proteins > Emilin / mutimerin group proteins

Genes in model organisms
* Homo sapiens (human): EMID1
* Mus musculus (house mouse): Emid1
* Danio rerio (zebrafish): emid1

References
* Leimeister C et al. Developmental expression and biochemical characterization of Emu family members. Dev Biol 249:204-18 (2002) PMID:12221002
